Ligand: Ganoderiol F
Organism: Homo sapiens

Receptors in cell-cell communication lists:
- TRPA1 (Transient receptor potential cation channel subfamily A member 1): listed by MetaLinksDB; metabolite activation; score 775
- TRPV3 (Transient receptor potential cation channel subfamily V member 3): listed by MetaLinksDB; metabolite activation; score 775